# PLEKHB2
Organism: Homo sapiens

Complexes listed under this subunit:
PLEKHB2 x2 [PDB; PDB:3via, PDB:3aj4]